tryptophan alpha,beta-oxidase
Rhea reaction RHEA:19901

Enzyme classification: EC 1.3.3.10, tryptophan alpha,beta-oxidase
Equation: L-tryptophan + O2 = alpha,beta-didehydrotryptophan + H2O2
Left side:
- L-tryptophan [L-tryptophan zwitterion]: CHEBI:57912; formula C11H12N2O2, charge 0; SMILES [NH3+][C@@H](Cc1c[nH]c2ccccc12)C(=O)[O-]
- O2 [dioxygen]: CHEBI:15379; formula O2, charge 0; SMILES O=O
Right side:
- alpha,beta-didehydrotryptophan [α,β-didehydrotryptophan zwitterion]: CHEBI:78216; formula C11H10N2O2, charge 0; SMILES [NH3+]/C(=C\c1c[nH]c2ccccc12)C(=O)[O-]
- H2O2 [hydrogen peroxide]: CHEBI:16240; formula H2O2, charge 0; SMILES OO
Reaction SMILES (left to right): [NH3+][C@@H](CC1=CNC2=C1C=CC=C2)C(=O)[O-].O=O>>[NH3+]/C(=C\C1=CNC2=CC=CC=C12)C(=O)[O-].[H]OO[H]
Status: approved, chemically balanced.
Gene Ontology function: GO:0050621 tryptophan alpha,beta-oxidase activity
Cross-references: MetaCyc 1.4.3.17-RXN; KEGG R05317

Literature: PMID:7559518, PMID:8027079
